A compound

## Properties
- Formula: C2H4OS
- Exact mass: 75.9983
- Mol weight: 76.12

## Reactions
- Acetyl-CoA + Hydrogen sulfide <=> CoA + this compound (R01850, EC 2.3.1.10)

The compound described above: Thioacetate
KEGG compound C01857
Also called: Thioacetic acid

## Cross-references
- CAS: 507-09-5
- PubChem: 4974
- ChEBI: 16555 26952
- J-GLOBAL: J35.909B
